Organism: Homo sapiens
Source: miRTarBase
Content: experimentally tested microRNA to target interactions; genes are those of the organism named

Weak evidence from HITS-CLIP, PMID 19536157 (3):
LRRC2, PPP1R8, RHOJ

Weak evidence from HITS-CLIP, PMID 23313552 (6):
DGS2 LIFR MAP1LC3B PRKAA2 SLC16A9 SNX4

Weak evidence from HITS-CLIP, PMID 23824327 (8):
ABI2, SHOX2, UGT8, PBX2P1, ARPC1B, PAX5, COX7B, RPP40

Weak evidence from HITS-CLIP, PMID 27418678 (4):
FZD3 MCM8 MTCL3 ZNF395

Weak evidence from PAR-CLIP, HITS-CLIP, PMID 21572407 (1):
ACSL4

Weak evidence from PAR-CLIP, PMID 20371350 (18):
ACTG1, HS6ST1, JUN, ZNF460, AUTS8, PAPOLG, CREB3L2, ARL6IP1, SETD5, SOX4, RACGAP1, HSPA4, REST, DNAAF2, NCAM2, TNFRSF21, SMAD5, FIGNL1

Weak evidence from PAR-CLIP, PMID 21572407 (21):
BAG4 EIF4G2 ERO1A ISG20L2 ISOC1 KLHL28 MBD4 NUTF2 PDCD4 PLS3 RBM7 RLIM SPARC SPCS3 TNFAIP3 TNRC6B TVP23C VAT1 VPS33A ZIK1 ZNF543

Weak evidence from PAR-CLIP, PMID 22012620 (12):
- ANP32E (acidic nuclear phosphoprotein 32 family member E)
- CLEC4D (C-type lectin domain family 4 member D)
- GDPD1 (glycerophosphodiester phosphodiesterase domain containing 1)
- KPNA2 (karyopherin subunit alpha 2)
- MBL2 (mannose binding lectin 2)
- PROSER2 (proline and serine rich 2)
- RBM47 (RNA binding motif protein 47)
- SCARB2 (scavenger receptor class B member 2)
- TAB3 (TGF-beta activated kinase 1 (MAP3K7) binding protein 3)
- TOMM20 (translocase of outer mitochondrial membrane 20)
- U2SURP (U2 snRNP associated SURP domain containing)
- ZYG11B (zyg-11 family member B, cell cycle regulator)

Weak evidence from PAR-CLIP, PMID 22100165 (15):
- AKR1D1 (aldo-keto reductase family 1 member D1)
- BTBD7 (BTB domain containing 7)
- CEP55 (centrosomal protein 55)
- CNBP (CCHC-type zinc finger nucleic acid binding protein)
- DNAJC5G (DnaJ heat shock protein family (Hsp40) member C5 gamma)
- HHIP (hedgehog interacting protein)
- LBR (lamin B receptor)
- MAN1A2 (mannosidase alpha class 1A member 2)
- MTNAP1 (mitochondrial nucleoid associated protein 1)
- NINJ1 (ninjurin 1)
- PIAS2 (protein inhibitor of activated STAT 2)
- RREB1 (ras responsive element binding protein 1)
- TENM1 (teneurin transmembrane protein 1)
- TRAPPC13 (trafficking protein particle complex subunit 13)
- ZBTB10 (zinc finger and BTB domain containing 10)

Weak evidence from PAR-CLIP, PMID 22291592 (1):
HEMK1

Weak evidence from PAR-CLIP, PMID 23446348 (8):
- ABHD13 (abhydrolase domain containing 13)
- BTG3 (BTG anti-proliferation factor 3)
- CCND2 (cyclin D2)
- CEP97 (centrosomal protein 97)
- GTF2F1 (general transcription factor IIF subunit 1)
- MIER3 (MIER family member 3)
- YOD1 (YOD1 deubiquitinase)
- ZNF202 (zinc finger protein 202)

Weak evidence from PAR-CLIP, PMID 23592263 (18):
- AKIRIN1 (akirin 1)
- ARID5B (AT-rich interaction domain 5B)
- ARL5B (ARF like GTPase 5B)
- CWC25 (CWC25 spliceosome associated protein)
- FAM217B (family with sequence similarity 217 member B)
- GTF2A1 (general transcription factor IIA subunit 1)
- HLA-B (major histocompatibility complex, class I, B)
- MTFR1 (mitochondrial fission regulator 1)
- MTMR4 (myotubularin related protein 4)
- MYLIP (myosin regulatory light chain interacting protein)
- P3H2 (prolyl 3-hydroxylase 2)
- PEG10 (paternally expressed 10)
- PTEN (phosphatase and tensin homolog)
- TAOK1 (TAO kinase 1)
- TOR2A (torsin family 2 member A)
- TRIB1 (tribbles pseudokinase 1)
- WAC (WW domain containing adaptor with coiled-coil)
- YTHDF1 (YTH N6-methyladenosine RNA binding protein F1)

Weak evidence from PAR-CLIP, PMID 24398324 (2):
- BRD3 (bromodomain containing 3)
- FAM91A1 (family with sequence similarity 91 member A1)

Weak evidence from PAR-CLIP, PMID 26701625 (6):
COX6C, IFNLR1, GNAQ, RPAP1, CCT7, DDX11

Weak evidence from PAR-CLIP, PMID 27292025 (9):
- AIDA (axin interactor, dorsalization associated)
- B3GALNT2 (beta-1,3-N-acetylgalactosaminyltransferase 2)
- CLDN12 (claudin 12)
- H2BC12 (H2B clustered histone 12)
- ITCH (itchy E3 ubiquitin protein ligase)
- MPPE1 (metallophosphoesterase 1)
- NCOA4 (nuclear receptor coactivator 4)
- ORC4 (origin recognition complex subunit 4)
- VDR (vitamin D receptor)

Weak evidence from qRT-PCR, in vitro cullelar assays, PMID 37946206 (1):
- NLRP3 (NLR family pyrin domain containing 3)

microRNA: hsa-miR-3653-3p
